Organism: Homo sapiens

Complexes listed under this subunit:
1. [this subunit] x2 [PDB; PDB:6r7y, PDB:6r65, PDB:6r7x, PDB:5oc9, PDB:6r7z]

Subunit: ANO10